Organism: Helminthosporium velutinum yone96
Core enzymes: NR-PKS

Genes, in cluster order
- chmN (BBL33407.1; 538 aa, -): FAD-dependent halogenase ChmN
- chmM (BBL33408.1; 316 aa, +): probable enoyl-CoA hydratase ChmM
- chmL (BBL33409.1; 442 aa, -): FAD-linked oxidoreductase ChmL
- chmR (BBL33410.1; 524 aa, +): transcription factor ChmR
- chmB (BBL33411.1; 865 aa, -): polyketide synthase-like enzyme ChmB
- chmA (BBL33412.1; 2146 aa, +): polyketide synthase ChmA
- chmK (BBL33413.1; 555 aa, +): FAD-dependent halogenase ChmK
- chmC (BBL33414.1; 403 aa, -): FAD-dependent monooxygenase ChmC
- chmP (BBL33415.1; 489 aa, +): methyltransferase ChmP

References: PMID 31298454, doi:10.1002/cbic.201900404

The cluster makes cyclohelminthol (FunBGCs FBGC00121).